Metabolomic studies in the inborn error of metabolism alkaptonuria reveal new biotransformations in tyrosine metabolism
Metabolomic studies in the inborn error of metabolism alkaptonuria reveal new biotransformations in tyrosine metabolism. Brendan P. Norman, et al. Genes Dis. 2022 Jul;9(4):1129-1142. PMC9170613, F5

Summary of metabolites altered in Hgd−/− mouse urine grouped by their associated pathways. Left: the tyrosine degradation pathway showing lack of the enzyme HGD in AKU and the consequential increase in HGA. Right (boxes): observed metabolite alterations grouped by pathway; red and blue indicate increased and decreased abundance respectively. Tyrosine metabolites, including HGA and HGA biotransformation products, were elevated. Metabolites associated with the TCA cycle were decreased. A combination of increased and decreased abundance was observed for purine pathway metabolites.
